Curated chemical-gene interactions, Comparative Toxicogenomics Database
Organism: Homo sapiens

Interactions in context:
- COMT protein results in increased methylation of the compound (PMID 11160877)

Compound: 3,4-dihydroxymandelic acid (MeSH C000989)
